Operon: treA
Organism: Escherichia coli K-12 MG1655
Source: RegulonDB 14.5
Location: 1245679-1247376, reverse strand
Promoter sequences: the transcription start is the capital letter

Genes in order:
1. treA (b1197): periplasmic trehalase

Transcription units:
- treA, from promoter treAp (sigma38), start -49 from treA, sequence tgacagttcgcagaatgagatttcgatcatgcagctagtgcgatcctgaactaaggttttCtgatacttgaataccgtttt; activated by ppGpp. Weak evidence, PMID 1710760, 2671658.
